1-Nitronaphthalene-7,8-oxide (cpd10499) in ModelSEED biochemistry

formula C10H7NO3, charge 0, mass 189.0; SMILES O=[N+]([O-])c1cccc2c1C1OC1C=C2; InChIKey JBECFHRNFSQXPM-UHFFFAOYSA-N

KEGG C14802

Formed in:
- NADPH + O2 + H+ + 1-Nitronaphthalene => H2O + NADP + 1-Nitronaphthalene-7,8-oxide (rxn04828, EC 1.14.14.1)
Consumed in:
- GSH + 1-Nitronaphthalene-7,8-oxide <=> 1-Nitro-7-hydroxy-8-glutathionyl-7,8-dihydronaphthalene (rxn04830, EC 2.5.1.18)
- GSH + 1-Nitronaphthalene-7,8-oxide <=> 1-Nitro-7-glutathionyl-8-hydroxy-7,8-dihydronaphthalene (rxn04831, EC 2.5.1.18)